An enzyme

[Reaction]
  2,6-dioxo-6-phenylhexa-3-enoate + H2O = benzoate + 2-oxopent-4-enoate

[Reactions in KEGG]
  2-Hydroxy-6-oxo-6-(4'-chlorophenyl)-hexa-2,4-dienoate + H2O <=> 4-Chlorobenzoate + 2-Hydroxy-2,4-pentadienoate (R05359)
  2-Hydroxy-6-oxo-6-phenylhexa-2,4-dienoate + H2O <=> Benzoate + 2-Hydroxy-2,4-pentadienoate (R02606)

[Substrates]
  2,6-dioxo-6-phenylhexa-3-enoate; H2O

[Products]
  benzoate; 2-oxopent-4-enoate

[Pathways]
  Dioxin degradation (map00621)
  Metabolic pathways (map01100)
  Microbial metabolism in diverse environments (map01120)

The enzyme described above: 2,6-dioxo-6-phenylhexa-3-enoate hydrolase
EC 3.7.1.8
Class: Hydrolases > Acting on carbon-carbon bonds > In ketonic substances
Systematic name: 2,6-dioxo-6-phenylhexa-3-enoate benzoylhydrolase
Also called: HOHPDA hydrolase

[Comment]
  Cleaves the products from biphenol, 3-isopropylcatechol and 3-methylcatechol produced by EC 1.13.11.39 biphenyl-2,3-diol 1,2-dioxygenase, by ring-fission at a -CO-C bond. Involved in the breakdown of biphenyl-related compounds by Pseudomonas sp.

[Orthologs]
  2,6-dioxo-6-phenylhexa-3-enoate hydrolase (bphD, K10222)

[History]
  EC 3.7.1.8 created 1989

[References]
  Omori T et al. Purification and some properties of a 2-hydroxy-6-oxo-6-phenylhexa-2,4-dienoic acid hydrolyzing enzyme from Pseudomonas cruciviae S93 B1 involved in the degradation of biphenyl. Agric Biol Chem 50:931-937 (1986)
